Strategies for targeting PDLFs in the treatment of periodontitis
Role of periodontal ligament fibroblasts in periodontitis: pathological mechanisms and therapeutic potential. Yijie Huang, et al. J Transl Med. 2024;22(NA). PMC11663348, F4

Strategies for targeting PDLFs in the treatment of periodontitis. a The synthesis of inflammatory factors can be reduced by blocking the sIL-6R signaling pathway and inhibiting the autonomous autocrine amplification loop in PDLFs. b The synthesis and secretion of inflammatory factors can be reduced by targeting and inhibiting the PDLF surface receptor, the postreceptor signaling pathway and epigenetic inheritance. c Biomaterials and pharmacological agents can promote the regeneration of inflamed periodontal tissues by inducing osteogenic differentiation in PDLFs and cementoblast differentiation. The black arrows indicate activation, and the red horizontal lines indicate inhibition. IL-6, interleukin-6, sIL-6R soluble interleukin-6 receptor, gp130 Glycoprotein 130, TCZ, tocilizumab, NLR NOD-like receptor, AT1 angiotensin II type 1 receptor, RAGER receptor for advanced glycation end products; FPS-ZM1 RAGE inhibitor, SB Silibinin, AG andrographolide, HDACis small molecule inhibitors of histone deacetylases, NF-κB nuclear factor-kappa B, PI3K phosphatidylinositol 3-phosphate kinase, AKT serine/threonine kinase, JAK Janus kinase, STAT3 signal transducer and activator of transcription 3, PTM posttranslational modification, IL-1β interleukin-1β, TNF-α tumor necrosis factor α, IL-8 interleukin-8, IL-18 interleukin-18
